Reaction: S-Adenosyl-L-methionine + tRNA(Cys)(GCA)-cytosine <-> S-Adenosyl-L-homocysteine + tRNA(Cys)(GCA)-5-methylcytosine (SABIO-RK)

Pyrococcus horikoshii: Methyltransferases (EC 2.1.1), PH1991 (O57712). Source: Archaeal NSUN6 catalyzes m5C72 modification on a wide-range of specific tRNAs (PMID 30541086).
  - S-Adenosyl-L-methionine + tRNA(Cys)(GCA)-cytosine => tRNA(Cys)(GCA)-5-methylcytosine + S-Adenosyl-L-homocysteine